Caption: Related metabolic pathways and regulation oxidative phosphorylation pathway of MS7–2 and MF7–2
Paper: Morphological characteristics and transcriptome analysis at different anther development stages of the male sterile mutant MS7–2 in Wucai (Brassica campestris L.). Jian Wang, et al. BMC Genomics. 2021;22:654. PMC8436512, F10
Pathway figure: Morphological characteristics and transcriptome analysis at different anther development stages of the male sterile mutant MS7–2 in Wucai (Brassica campestris L.)
